Drug: Elacestrant hydrochloride (USAN)
KEGG drug D11672
Also called: Elacestrant dihydrochloride; Orserdu (TN)

Properties:
Formula: C30H38N2O2. 2HCl
Exact mass: 530.2467
Mol weight: 531.55

Efficacy:
Antineoplastic, Estrogen receptor antagonist

Diseases:
Breast cancer (ER positive, HER2 negative, ESR1 mutated)

Targets:
NR3A1* (ESR1) [HSA_VAR:2099v2]

Pathways of the targets:
Estrogen signaling pathway (hsa04915)
Pathways in cancer (hsa05200)
Breast cancer (hsa05224)

Metabolism:
Enzyme: CYP3A4; CYP2A6, CYP2C9

Class:
Antineoplastic
DG01585  Estrogen receptor antagonist
Hormonal agent
DG01619  Estrogen receptor antagonist/modulator
Metabolizing enzyme substrate
DG01638  CYP2A6 substrate
DG01642  CYP2C9 substrate
DG01633  CYP3A/CYP3A4 substrate
DG02913  CYP3A4 substrate

Classification:
Anatomical Therapeutic Chemical (ATC) classification > L ANTINEOPLASTIC AND IMMUNOMODULATING AGENTS > L02 ENDOCRINE THERAPY > L02B HORMONE ANTAGONISTS AND RELATED AGENTS > L02BA Anti-estrogens > L02BA04 Elacestrant
USP drug classification > Antineoplastics > Antiestrogens/Modifiers > Estrogen Agonists/ Antagonists > Elacestrant
Drug groups > Antineoplastic > DG01585  Estrogen receptor antagonist > DG03078  Elacestrant
Drug groups > Hormonal agent > DG01619  Estrogen receptor antagonist/modulator > DG03078  Elacestrant
Drug groups > Metabolizing enzyme substrate > DG01638  CYP2A6 substrate > DG03078  Elacestrant
Drug groups > Metabolizing enzyme substrate > DG01642  CYP2C9 substrate > DG03078  Elacestrant
Drug groups > Metabolizing enzyme substrate > DG01633  CYP3A/CYP3A4 substrate > DG02913  CYP3A4 substrate > DG03078  Elacestrant
Drug classes > Antineoplastic > DG01585  Estrogen receptor antagonist
Target-based classification of drugs > Nuclear receptors > Estrogen like receptors > Estrogen receptor > NR3A1* (ESR1) [HSA_VAR:2099v2]
New drug approvals in the USA [br08319.html] > New molecular entities and new therapeutic biological products
New drug approvals in Europe [br08329.html] > European public assessment reports (EPAR) authorised medicine
New drug approvals in the USA, Europe and Japan [br08328.html] > Approval dates by FDA, EMA and PMDA
Drug metabolizing enzymes and transporters [br08309.html] > Drug metabolizing enzymes
Pharmacogenomic biomarkers [br08341.html] > Somatic variations in targeted cancer therapies

Comment:
Treatment of estrogen receptor-positive breast cancer
ATC code: L02BA04
Chemical structure group: DG03078
Product (DG03078): D11672<US>

Cross-references:
CAS: 1349723-93-8
PubChem: 405226539
